fusarochromene biosynthetic gene cluster (FunBGCs FBGC00518)

Organism: Fusarium equiseti D25-1
Core enzymes: NRPS, PT (DMATS), NRPS-like

Genes, in cluster order
- fscA (DAD54574.1): NRPS-like carboxylic acid reductase FscA
- fscB (DAD54575.1): transcription factor FscB
- fscC (DAD54576.1): NRPS-like epimerase FscC
- fscD (DAD54577.1): indoleamine 2,3-dioxygenase FscD
- fscE (DAD54578.1): cytochrome P450 monooxygenase FscE
- fscF (DAD54579.1): cytochrome P450 monooxygenase FscF
- fscG (DAD54580.1): DMATS-type prenyltransferase FscG
- fscH (DAD54581.1): alpha/beta hydrolase FscH
- fscI (DAD54582.1): short-chain dehydrogenase/reductase FscI
- fscJ (DAD54583.1): peroxidase FscJ

References: PMID 33107888, doi:10.1039/d0ob02031a